microRNA: mmu-miR-711
Species: Mus musculus
Database: miRTarBase
Content: experimentally tested microRNA to target interactions; genes are those of the organism named

Weak evidence from HITS-CLIP, PMID 23597149 (2):
- Cep170b (centrosomal protein 170B)
- Nufip2 (nuclear FMR1 interacting protein 2)
